Regulon: ydaO-yuaA regulon
Species: Mycobacterium avium 104
Database: RegPrecise 3
Biological process: Osmotic stress response; Cell wall metabolism
Regulator family: RF00379
Regulog: ydaO-yuaA - Mycobacteriaceae
Regulator type: RNA regulatory element
Size: 1 genes in 1 operons
Method: comparative genomics reconstruction; positions are relative to the first gene's start codon

Regulated operons:
- rpfA. Element: CCTCCCTATCGCGCC... at -296 (score 40.6). Genes: rpfA (MAV_0996): Probable resuscitation-promoting factor RpfA.
